zerumbone biosynthesis (MetaCyc pathway; reactions matched in BKMS-react)

- alpha-humulene synthase (EC 4.2.3.104) [Arabidopsis thaliana TPS21]: (2E,6E)-farnesyl diphosphate = alpha-humulene + diphosphate
   note: natural substrates
   ids: KEGG R08373; MetaCyc RXN-8415; BRENDA BR49998
- alpha-humulene 10-hydroxylase (EC 1.14.14.113): alpha-humulene + reduced [NADPH-hemoprotein reductase] + dioxygen = 10-hydroxy-alpha-humulene + oxidized [NADPH-hemoprotein reductase] + H2O
   note: natural substrates, generic, protein
   ids: MetaCyc RXN-10628
- zerumbone synthase (EC 1.1.1.326): 10-hydroxy-alpha-humulene + NAD+ = zerumbone + NADH + H+
   note: natural substrates
   ids: MetaCyc RXN-10629; BRENDA BR50021
Gene names in square brackets are Swiss-Prot proteins with that EC number.